Organism: Candida albicans (strain SC5314 / ATCC MYA-2876) (Yeast)

Sub-pathway: isopentenyl diphosphate from (R)-mevalonate
Step 1 of 3: Mevalonate kinase, gene ERG12 (CAALFM_C109460WA), UniProt A0A1D8PEL1, EC 2.7.1.36
  (R)-mevalonate + ATP => (R)-5-phosphomevalonate + ADP + H(+) [RHEA:17065]
  Location: Cytoplasm, cytosol
  Evidence for the pathway: curator inference (PMID:14653518)
Step 2 of 3: Phosphomevalonate kinase, gene ERG8 (CAALFM_C401870CA), UniProt A0A1D8PLH0, EC 2.7.4.2
  (R)-5-phosphomevalonate + ATP => (R)-5-diphosphomevalonate + ADP [RHEA:16341]
  Location: Cytoplasm
  Function: Phosphomevalonate kinase; part of the second module of ergosterol biosynthesis pathway that includes the middle steps of the pathway (PubMed:11243736). ERG8 converts 5-phosphomevalonate to 5-diphosphomevalonate (By similarity). The second module is carried out in the vacuole and involves the formation of farnesyl diphosphate, which is also an important intermediate in the biosynthesis of ubiquinone, dolichol, heme and prenylated proteins. Activity by the mevalonate kinase ERG12 first converts mevalonate into 5-phosphomevalonate. 5-phosphomevalonate is then further converted to 5-diphosphomevalonate by the phosphomevalonate kinase ERG8. The diphosphomevalonate decarboxylase MVD then produces isopentenyl diphosphate. The isopentenyl-diphosphate delta-isomerase IDI1 then catalyzes the 1,3-allylic rearrangement of the homoallylic substrate isopentenyl (IPP) to its highly electrophilic allylic isomer, dimethylallyl diphosphate (DMAPP). Finally the farnesyl diphosphate synthase ERG20 catalyzes the sequential condensation of isopentenyl pyrophosphate with dimethylallyl pyrophosphate, and then with the resultant geranylpyrophosphate to the ultimate product farnesyl pyrophosphate (Probable).
  Evidence for the pathway: curator inference (PMID:14653518)
Step 3 of 3: Diphosphomevalonate decarboxylase, gene MVD (CAALFM_C100070WA), UniProt A0A1D8PC43, EC 4.1.1.33
  (R)-5-diphosphomevalonate + ATP => isopentenyl diphosphate + ADP + CO2 + phosphate [RHEA:23732] PMID:12073030
  Function: Diphosphomevalonate decarboxylase; part of the second module of ergosterol biosynthesis pathway that includes the middle steps of the pathway (PubMed:12073030). MVD1 converts diphosphomevalonate into isopentenyl diphosphate (PubMed:12073030). The second module is carried out in the vacuole and involves the formation of farnesyl diphosphate, which is also an important intermediate in the biosynthesis of ubiquinone, dolichol, heme and prenylated proteins. Activity by the mevalonate kinase ERG12 first converts mevalonate into 5-phosphomevalonate. 5-phosphomevalonate is then further converted to 5-diphosphomevalonate by the phosphomevalonate kinase ERG8. The diphosphomevalonate decarboxylase MVD then produces isopentenyl diphosphate. The isopentenyl-diphosphate delta-isomerase IDI1 then catalyzes the 1,3-allylic rearrangement of the homoallylic substrate isopentenyl (IPP) to its highly electrophilic allylic isomer, dimethylallyl diphosphate (DMAPP). Finally the farnesyl diphosphate synthase ERG20 catalyzes the sequential condensation of isopentenyl pyrophosphate with dimethylallyl pyrophosphate, and then with the resultant geranylpyrophosphate to the ultimate product farnesyl pyrophosphate (Probable).
  Evidence for the pathway: experimental (PMID:12073030)

Pathway: isopentenyl diphosphate biosynthesis via mevalonate pathway (isoprenoid biosynthesis) in Candida albicans (strain SC5314 / ATCC MYA-2876) (Yeast).
